branched-chain alpha-keto acid dehydrogenase system
Rhea reaction RHEA:30907

Enzyme classification: EC 1.2.1.25, branched-chain alpha-keto acid dehydrogenase system
Equation: (S)-3-methyl-2-oxopentanoate + NAD(+) + CoA = (2S)-2-methylbutanoyl-CoA + CO2 + NADH
Left side:
- (S)-3-methyl-2-oxopentanoate [(S)-3-methyl-2-oxovalerate]: CHEBI:35146; formula C6H9O3, charge -1; SMILES CC[C@H](C)C(=O)C(=O)[O-]
- NAD(+) [NAD(1−)]: CHEBI:57540; formula C21H26N7O14P2, charge -1; SMILES NC(=O)c1ccc[n+]([C@@H]2O[C@H](COP(=O)([O-])OP(=O)([O-])OC[C@H]3O[C@@H](n4cnc5c(N)ncnc54)[C@H](O)[C@@H]3O)[C@@H](O)[C@H]2O)c1
- CoA [coenzyme A(4−)]: CHEBI:57287; formula C21H32N7O16P3S, charge -4; SMILES CC(C)(COP(=O)([O-])OP(=O)([O-])OC[C@H]1O[C@@H](n2cnc3c(N)ncnc32)[C@H](O)[C@@H]1OP(=O)([O-])[O-])[C@@H](O)C(=O)NCCC(=O)NCCS
Right side:
- (2S)-2-methylbutanoyl-CoA [(S)-2-methylbutanoyl-CoA(4−)]: CHEBI:88166; formula C26H40N7O17P3S, charge -4; SMILES CC[C@H](C)C(=O)SCCNC(=O)CCNC(=O)[C@H](O)C(C)(C)COP(=O)([O-])OP(=O)([O-])OC[C@H]1O[C@@H](n2cnc3c(N)ncnc32)[C@H](O)[C@@H]1OP(=O)([O-])[O-]
- CO2 [carbon dioxide]: CHEBI:16526; formula CO2, charge 0; SMILES O=C=O
- NADH [NADH(2−)]: CHEBI:57945; formula C21H27N7O14P2, charge -2; SMILES NC(=O)C1=CN([C@@H]2O[C@H](COP(=O)([O-])OP(=O)([O-])OC[C@H]3O[C@@H](n4cnc5c(N)ncnc54)[C@H](O)[C@@H]3O)[C@@H](O)[C@H]2O)C=CC1
Reaction SMILES (left to right): CC[C@H](C)C(=O)C(=O)[O-].NC(=O)C1=CC=C[N+]([C@@H]2O[C@H](COP(=O)([O-])OP(=O)([O-])OC[C@H]3O[C@@H](N4C=NC5=C4N=CN=C5N)[C@H](O)[C@@H]3O)[C@@H](O)[C@H]2O)=C1.CC(C)(COP(=O)([O-])OP(=O)([O-])OC[C@H]1O[C@@H](N2C=NC3=C2N=CN=C3N)[C@H](O)[C@@H]1OP(=O)([O-])[O-])[C@@H](O)C(=O)NCCC(=O)NCCS>>CC[C@H](C)C(=O)SCCNC(=O)CCNC(=O)[C@H](O)C(C)(C)COP(=O)([O-])OP(=O)([O-])OC[C@H]1O[C@@H](N2C=NC3=C2N=CN=C3N)[C@H](O)[C@@H]1OP(=O)([O-])[O-].O=C=O.NC(=O)C1=CN([C@@H]2O[C@H](COP(=O)([O-])OP(=O)([O-])OC[C@H]3O[C@@H](N4C=NC5=C4N=CN=C5N)[C@H](O)[C@@H]3O)[C@@H](O)[C@H]2O)C=CC1
Status: approved, chemically balanced.
Cross-references: MetaCyc 2KETO-3METHYLVALERATE-RXN; KEGG R03171

Literature: PMID:4308861
